A compound

## Properties
Sequence: Ala Cys Asn Thr Ala Thr Cys Val Thr His Arg Leu Ala Gly Leu Leu Ser Arg Ser Gly Gly Met Val Lys Ser Asn Phe Val Pro Thr Asn Val Gly Ser Lys Ala Phe-NH2 (Disulfide bridge: 2-7)
Type: Peptide
Organism: Homo sapiens

## Pathways
Hormone signaling (map04081)

## Classification
Bioactive peptides > Calcium-regulating peptides > Thyroid peptide hormone

This compound is Calcitonin gene-related peptide 2.
KEGG compound C16126
Also called: Calcitonin-related polypeptide beta; beta-CGRP

## Cross-references
PubChem: 47205436
ChEBI: 80338
NIKKAJI: J304.822E
